Methylglyoxal Metabolism

A scenario is the conversion of a defined substrate into a defined product. Each reaction list is pooled over the scenarios named above it and their alternative paths, so a single conversion may use only some of its reactions.

Scenarios: GlyceroneP to Methylglyoxal; Methylglyoxal to Lactate (2 paths)
  Glycerone-phosphate => Phosphate + 2-Oxopropanal (EC 4.2.3.3)
  NADP + L-Lactaldehyde <=> NADPH + H+ + 2-Oxopropanal (EC 1.1.1.283, 1.2.1.49)
  (R)-S-Lactoylglutathione <=> GSH + 2-Oxopropanal (EC 4.4.1.5)
  H2O + NAD + L-Lactaldehyde => NADH + 2 H+ + L-Lactate (EC 1.2.1.-, 1.2.1.21, 1.2.1.22)
  H2O + (R)-S-Lactoylglutathione => GSH + H+ + D-Lactate (EC 3.1.2.6)